Reaction: (R)-Pristanoyl-CoA (MNXM165346) = (S)-Pristanoyl-CoA (MNXM165388)
Not balanced or not checked.

The same reaction in each source database:
- SABIO-RK: (S)-Pristanoyl-CoA = (R)-Pristanoyl-CoA

Names: alpha-methylacyl-CoA racemase
EC numbers: 5.1.99.4 (alpha-methylacyl-CoA racemase)
Source identifiers: SABIO-RK 10559
MetaNetX MNXR129830
